Ortholog: 3-hydroxy-L-enduracididine aldolase
KEGG ortholog K29192
Symbol: gntG
EC: 4.1.2.-

Reactions catalysed
* (3S)-3-Hydroxy-L-enduracididine <=> Preguanitoxin (R13741)

Pathways
* Biosynthesis of various other secondary metabolites (map00997)
* Metabolic pathways (map01100)
* Biosynthesis of secondary metabolites (map01110)

Modules
* Guanitoxin biosynthesis, arginine => guanitoxin (M01067)

Cross-references
* COG: COG2008

References
* Lima ST et al. Biosynthesis of Guanitoxin Enables Global Environmental Detection in Freshwater Cyanobacteria. J Am Chem Soc 144:9372-9379 (2022) PMID:35583956
